Reactions and enzymes of one metabolic pathway
1. UDP-alpha-D-galactose + undecaprenyl phosphate = UMP + alpha-D-galactosyl-diphosphoundecaprenol
   enzyme: undecaprenyl-phosphate galactose phosphotransferase (EC 2.7.8.6)
   note: natural substrates
   ids: KEGG R01535; MetaCyc 2.7.8.6-RXN; BRENDA BR48094
2. GDP-alpha-D-mannose + alpha-L-Rha-(1->3)-alpha-D-Gal-PP-Und = GDP + alpha-D-Man-(1->4)-alpha-L-Rha-(1->3)-alpha-D-Gal-PP-Und
   enzyme:  (EC 2.4.1); GDP-mannose:alpha-L-Rha-(1->3)-alpha-D-Gal-PP-Und alpha-1,4-mannosyltransferase (EC 2.4.1.378)
   note: natural substrates
   ids: KEGG R08858; MetaCyc RXN-21843; BRENDA BR53235
3. CDP-alpha-D-abequose + alpha-D-Man-(1->4)-alpha-L-Rha-(1->3)-alpha-D-Gal-PP-Und = CDP + alpha-D-Abe-(1->3)-alpha-D-Man-(1->4)-alpha-L-Rha-(1->3)-alpha-D-Gal-PP-Und
   enzyme: CDP-abequose:alpha-D-Man-(1->4)-alpha-L-Rha-(1->3)-alpha-D-Gal-PP-Und alpha-1,3-abequosyltransferase (EC 2.4.1.60)
   note: natural substrates
   ids: KEGG R04581; MetaCyc ABEQUOSYLTRANSFERASE-RXN; BRENDA BR53265
4. dTDP-beta-L-rhamnose + alpha-D-galactosyl-diphospho-ditrans,octacis-undecaprenol = dTDP + alpha-L-Rha-(1->3)-alpha-D-Gal-PP-Und
   enzyme:  (EC 2.4.1); dTDP-Rha:alpha-D-Gal-diphosphoundecaprenol alpha-1,3-rhamnosyltransferase (EC 2.4.1.377)
   note: natural substrates
   ids: KEGG R08857; MetaCyc RXN-21844; BRENDA BR53234
5. alpha-Abe-(1rarr3)-alpha-D-Man-(1rarr4)-alpha-L-Rha-(1rarr3)-alpha-D-Gal-PP-Und = Salmonella enterica serotype O:4 (B1) O antigen + di-trans,octa-cis-undecaprenyl diphosphate + H+
   enzyme:  (EC 2.4.99)
   note: natural substrates, protein
   ids: MetaCyc RXN-22031
6. alpha-Abe-(1rarr3)-alpha-D-Man-(1rarr4)-alpha-L-Rha-(1rarr3)-alpha-D-Gal-PP-Und + H+ = alpha-Abe-(1rarr3)-alpha-D-Man-(1rarr4)-alpha-L-Rha-(1rarr3)-alpha-D-Gal-PP-Und + H+
   enzyme: no enzyme assigned
   note: natural substrates
   ids: MetaCyc TRANS-RXN-431
Gene names in square brackets are Swiss-Prot proteins with that EC number.

Pathway: Salmonella enterica serotype O:4 O antigen biosynthesis (group B1) (MetaCyc pathway; reactions matched in BKMS-react)